Enzyme: ethanolamine oxidase
EC 1.4.3.8
Class: Oxidoreductases > Acting on the CH-NH2 group of donors > With oxygen as acceptor
Systematic name: ethanolamine:oxygen oxidoreductase (deaminating)

Reaction:
- ethanolamine + H2O + O2 = glycolaldehyde + NH3 + H2O2

Reactions in KEGG:
- Ethanolamine + H2O + Oxygen <=> Glycolaldehyde + Ammonia + Hydrogen peroxide (R01469)

Substrates:
- ethanolamine; H2O; O2

Products:
- glycolaldehyde; NH3; H2O2

Comment:
- A cobamide-protein.

History:
- EC 1.4.3.8 created 1972

References:
- NARROD SA and JAKOBY WB. METABOLISM OF ETHANOLAMINE. AN ETHANOLAMINE OXIDASE. J Biol Chem 239:2189-93 (1964) PMID:14209947
